L-pipecolate:oxygen 1,6-oxidoreductase
KEGG reaction R02204

Equation:
L-Pipecolate + Oxygen <=> (S)-2,3,4,5-Tetrahydropyridine-2-carboxylate + Hydrogen peroxide

Compounds:
- Oxygen (C00007, O2)
- Hydrogen peroxide (C00027, H2O2)
- L-Pipecolate (C00408, C6H11NO2)
- (S)-2,3,4,5-Tetrahydropyridine-2-carboxylate (C00450, C6H9NO2)

Substrate-product pairs:
- L-Pipecolate / (S)-2,3,4,5-Tetrahydropyridine-2-carboxylate (RC00083)
- Oxygen / Hydrogen peroxide (RC02755)

Pathways:
- Lysine degradation (map00310)
- Metabolic pathways (map01100)
- Microbial metabolism in diverse environments (map01120)

Enzymes:
- L-pipecolate oxidase (EC 1.5.3.7)

Orthologs:
- sarcosine oxidase / L-pipecolate oxidase (PIPOX, K00306): human PIPOX; Arabidopsis AT2G24580

Cross-references:
- RHEA: 11995
